MNXR198789: reaction in the MetaNetX namespace

Reaction: S-adenosyl-L-homocysteine (MNXM1102167) + 8-demethyl-8-(methylamino)riboflavin (MNXM1364349) + H(+) (MNXM1) = S-adenosyl-L-methionine (MNXM1363767) + 8-amino-8-demethylriboflavin (MNXM1364347)
Mass and charge balanced.
Compounds:
- S-adenosyl-L-homocysteine (MNXM1102167; chebi:57856), C14H20N6O5S, charge 0, SMILES NC1=NC=NC2=C1N=CN2[C@@H]1O[C@H](CSCC[C@H]([NH3+])C(=O)[O-])[C@@H](O)[C@H]1O
- 8-demethyl-8-(methylamino)riboflavin (MNXM1364349; chebi:136520), C17H20N5O6, charge -1, SMILES CNC1=CC2=C(C=C1C)N=C1C(=O)[N-]C(=O)N=C1N2C[C@H](O)[C@H](O)[C@H](O)CO
- H(+) (MNXM1; mnx:PROTON), H, charge 1, SMILES [H+]
- S-adenosyl-L-methionine (MNXM1363767; chebi:59789), C15H23N6O5S, charge 1, SMILES C[S+](CC[C@H]([NH3+])C(=O)[O-])C[C@H]1O[C@@H](N2C=NC3=C2N=CN=C3N)[C@H](O)[C@@H]1O
- 8-amino-8-demethylriboflavin (MNXM1364347; chebi:136518), C16H18N5O6, charge -1, SMILES CC1=CC2=C(C=C1N)N(C[C@H](O)[C@H](O)[C@H](O)CO)C1=NC(=O)[N-]C(=O)C1=N2

The same reaction in each source database:
- MetaCyc RXN-18505: S-adenosyl-L-methionine + 8-amino-8-demethylriboflavin => S-adenosyl-L-homocysteine + 8-demethyl-8-(methylamino)riboflavin + H+
- Rhea 53416: 8-amino-8-demethylriboflavin + S-adenosyl-L-methionine = 8-demethyl-8-(methylamino)riboflavin + S-adenosyl-L-homocysteine + H(+)
